MNXR118373: reaction in the MetaNetX namespace

Reaction: fungisterol + NADP(+) = ergosta-7,25(27)-dienol + H(+) + NADPH
Mass and charge balanced.
Compounds:
- fungisterol (MNXM105254; chebi:69432), C28H48O, charge 0, SMILES CC(C)[C@@H](C)CC[C@@H](C)[C@H]1CC[C@H]2C3=CC[C@H]4C[C@@H](O)CC[C@]4(C)[C@H]3CC[C@]12C
- NADP(+) (MNXM5; chebi:58349), C21H25N7O17P3, charge -3, SMILES NC(=O)C1=CC=C[N+]([C@@H]2O[C@H](COP(=O)([O-])OP(=O)([O-])OC[C@H]3O[C@@H](N4C=NC5=C4N=CN=C5N)[C@H](OP(=O)([O-])[O-])[C@@H]3O)[C@@H](O)[C@H]2O)=C1
- ergosta-7,25(27)-dienol (MNXM114508; metacycM:CPD-14892), C28H46O, charge 0, SMILES C=C(C)[C@@H](C)CC[C@@H](C)[C@H]1CC[C@H]2C3=CC[C@H]4C[C@@H](O)CC[C@]4(C)[C@H]3CC[C@]12C
- H(+) (MNXM1; mnx:PROTON), H, charge 1, SMILES [H+]
- NADPH (MNXM738702; chebi:57783), C21H26N7O17P3, charge -4, SMILES NC(=O)C1=CN([C@@H]2O[C@H](COP(=O)([O-])OP(=O)([O-])OC[C@H]3O[C@@H](N4C=NC5=C4N=CN=C5N)[C@H](OP(=O)([O-])[O-])[C@@H]3O)[C@@H](O)[C@H]2O)C=CC1
EC numbers: 1.3.1

The same reaction in each source database:
- MetaCyc RXN-13882: ergosta-7,25(27)-dienol + H+ + NADPH => fungisterol + NADP+
- ModelSEED rxn42400: NADPH + H+ + ergosta-7,25(27)-dienol = NADP + ergost-7-enol
